MNXR170442: reaction in the MetaNetX namespace

Reaction: butanoyl-CoA (MNXM1104300) + 2-oxoglutarate (MNXM1368744) + O2 (MNXM735438) = CO2 (MNXM13) + succinate (MNXM25) + 2-hydroxybutanoyl-CoA (MNXM745549)
Mass and charge balanced.

The same reaction in each source database:
- Rhea 55176: butanoyl-CoA + 2-oxoglutarate + O2 = 2-hydroxybutanoyl-CoA + succinate + CO2
